Disease: Microvascular complications of diabetes
KEGG disease H02559
Category: Endocrine and metabolic disease

Microvascular complications of diabetes (MVCD) caused by damage in the small blood vessels contribute to pathologic and functional changes in many tissues, including eye, heart, kidney, skin, and neuronal tissues. These changes are traditionally known as diabetic retinopathy, nephropathy, and neuropathy.

Genes
  (MVCD1) VEGFA (vascular endothelial growth factor A)
  (MVCD2) EPO (erythropoietin)
  (MVCD3) ACE (angiotensin I converting enzyme)
  (MVCD4) IL1RN (interleukin 1 receptor antagonist)
  (MVCD5) PON1 (paraoxonase 1)
  (MVCD6) SOD2 (superoxide dismutase 2)
  (MVCD7) HFE (homeostatic iron regulator)

Networks
  Efferocytosis (nt06535)

Subgroups
  Diabetic nephropathy
  Diabetic retinopathy
  Diabetic neuropathy

Classification
  Human diseases in ICD-11 classification > 08 Diseases of the nervous system > Disorders of nerve root, plexus or peripheral nerves > Polyneuropathy > 8C03  Other secondary polyneuropathy
  Human diseases in ICD-11 classification > 09 Diseases of the visual system > Disorders of the eyeball posterior segment > Disorders of the retina > 9B71  Retinopathy
  Human diseases in ICD-11 classification > 16 Diseases of the genitourinary system > Diseases of the urinary system > Kidney failure > GB61  Chronic kidney disease
  Pathway-based classification of diseases > Cellular processes > nt06535  Efferocytosis

Cross-references
  ICD-11: GB61.Z 9B71.0 8C03.0
  MeSH: D003928 D003930 D003929
  OMIM: 603933 612623 612624 612628 612633 612634 612635

References
  He Z and King GL. Microvascular complications of diabetes. Endocrinol Metab Clin North Am 33:215-38, xi-xii (2004) doi:10.1016/j.ecl.2003.12.003
  Li J et al. Correlations among Diabetic Microvascular Complications: A Systematic Review and Meta-analysis. Sci Rep 9:3137 (2019) doi:10.1038/s41598-019-40049-z
  Awata T et al. A common polymorphism in the 5'-untranslated region of the VEGF gene is associated with diabetic retinopathy in type 2 diabetes. Diabetes 51:1635-9 (2002) PMID:11978667 [MVCD1]
  Tong Z et al. Promoter polymorphism of the erythropoietin gene in severe diabetic eye and kidney complications. Proc Natl Acad Sci U S A 105:6998-7003 (2008) PMID:18458324 [MVCD2]
  Marre M et al. Contribution of genetic polymorphism in the renin-angiotensin system to the development of renal complications in insulin-dependent diabetes: Genetique de la Nephropathie Diabetique (GENEDIAB) study group. J Clin Invest 99:1585-95 (1997) PMID:9120002 [MVCD3]
  Blakemore AI et al. Interleukin-1 receptor antagonist allele (IL1RN*2) associated with nephropathy in diabetes mellitus. Hum Genet 97:369-74 (1996) PMID:8786086 [MVCD4]
  Kao YL et al. A variant of paraoxonase (PON1) gene is associated with diabetic retinopathy in IDDM. J Clin Endocrinol Metab 83:2589-92 (1998) PMID:9661650 [MVCD5]
  Nomiyama T et al. The polymorphism of manganese superoxide dismutase is associated with diabetic nephropathy in Japanese type 2 diabetic patients. J Hum Genet 48:138-41 (2003) PMID:12624725 [MVCD6]
  Peterlin B et al. A hemochromatosis-causing mutation C282Y is a risk factor for proliferative diabetic retinopathy in Caucasians with type 2 diabetes. J Hum Genet 48:646-649 (2003) PMID:14618419 [MVCD7]
